Chlorobactene
KEGG compound C15908

## Properties
* Formula: C40H52
* Exact mass: 532.4069
* Mol weight: 532.84

## Reactions
* gamma-Carotene + 2 Acceptor <=> Chlorobactene + 2 Reduced acceptor (R07541, EC 1.3.99.39)
* Chlorobactene + H2O <=> Hydroxychlorobactene (R07543, EC 4.2.1.131)

## Pathways
* Carotenoid biosynthesis (map00906)
* Biosynthesis of secondary metabolites (map01110)

## Classification
* Lipids > PR  Prenol lipids > PR01 Isoprenoids > PR0107 C40 isoprenoids (tetraterpenes)

## Cross-references
* CAS: 2932-09-4
* PubChem: 47205227
* ChEBI: 80167
* LIPIDMAPS: LMPR01070163
* KNApSAcK: C00022819
* PDB-CCD: F26[PDBj]
* NIKKAJI: J14.438J
